# A0A0R4J0F5
Organism: Mus musculus

Ligands in cell-cell communication lists:
- Tslp (Thymic stromal lymphopoietin): listed by OmniPath ligrecextra; stimulation; PMID 11418668, 26198769, 10570284, 22915648, 29145629, 28368013, 23331499, 10974032, 18988627, 10881176